Pathway figure: Attacking the Multi-tiered Proteolytic Pathology of COPD: New Insights from Basic and Translational Studies
Paper: Attacking the Multi-tiered Proteolytic Pathology of COPD: New Insights from Basic and Translational Studies. Uros V Djekic, et al. Pharmacol Ther. ;121(2):132-146. PMC4465592, F1
Candidate Homo sapiens genes, from OCR of the figure and alias matching: MMP9, MMP8, CXCR2
Candidate Mus musculus genes, from OCR of the figure and alias matching: Mmp9, Mmp8, Cxcr2, Mp

Caption: Insult to the airway (far right) by damage from toxic exposure by particulate matter, cigarette smoke, or inflammatory compounds like LPS, or by bacterial or viral infection causes recruitment and activation of inflammatory cells from the bloodstream (far right). In this simplified view, extracellular matrix breakdown is illustrated for collagen (main panel, left side) and elastin (main panel, right). Such substrate breakdown contributes to further inflammation in the tissue by the generation of matrix derived peptides active on neutrophils or macrophages in the cases of collagen or elastin, respectively.In the case of collagen, Collagenases and elastases (i.e. MMPs-2, 8, or 9) cause the fragmentation of the protein into peptides which are then further digested by Prolyl endopeptidase leading to generation of PGP, which is sometimes acetylated by an unknown mechanism to form N-a-PGP. In the extracellular space, the PGP molecules are then active on neutrophils as chemoattractants and cell activators via the CXCR receptor pathway, causing influx of cells into the interstitium and augmenting the inflammatory phenotype caused by the initial insult.When elastin is cleaved by neutrophil elastase, matrix metalloelastase, or other peptidases present, many peptides are produced. Among these, a 12 kDa peptide has been identified that can induce chemotaxis of macrophages or cause macrophage activation to release other inflammatory mediators including cytokines or chemokines like IL-8 which is a potent neutrophil chemoattractant.The end result of these matrix-derived signaling peptides’ activity seems to be the perpetuation of an inflammatory phenotype in the affected tissue. In COPD, chronic insult - by cigarette smoke for example – leads to chronic matrix degradation, which in turn drives chronic inflammation by chemoattraction and cell activation. This model for chronic inflammatory disease connects the reactive inflammation to noxious or infectious stimuli to extracellular matrix breakdown to prolonged leukocyte recruitment and chronic inflammation and remodeling as seen in diseased tissue.
